NADH-quinone oxidoreductase subunit B (nuoB, PA2638); also called NADH dehydrogenase I subunit B, NDH-1 subunit B, NUO2

Organism: Pseudomonas aeruginosa PAO1
Location: Cell inner membrane; Peripheral membrane protein; Cytoplasmic side
General function: Involved in NADH dehydrogenase (ubiquinone) activity
Specific function: NDH-1 shuttles electrons from NADH, via FMN and iron- sulfur (Fe-S) centers, to quinones in the respiratory chain. The immediate electron acceptor for the enzyme in this species is ubiquinone. Couples the redox reaction to proton translocation (for every two electrons transferred, four hydrogen ions are translocated across the cytoplasmic membrane), and thus conserves the redox energy in a proton gradient

Reactions:
Ubiquinol-8 + Acceptor <=> Ubiquinone-1 + Reduced acceptor
"a menaquinone" + 4 Hydrogen ion + NADH => "a menaquinol" + NAD
4 Hydrogen ion + NADH + "a menaquinone" => NAD + "a menaquinol"
NADH + Hydrogen ion + ETR-Quinones => NAD+ + ETR-Quinols

Metabolites:
2-Demethylmenaquinol 8; 2-Demethylmenaquinone 8; Hydrogen ion; Hydroquinone; Menaquinol 8; NAD; NADH; Quinone; Ubiquinol-1; Ubiquinol-8; Ubiquinone-1; Ubiquinone-8

Gene Ontology:
Function: 4 iron, 4 sulfur cluster binding; binding; catalytic activity; cofactor binding; iron-sulfur cluster binding; metal cluster binding; NADH dehydrogenase (quinone) activity; NADH dehydrogenase (ubiquinone) activity; NADH dehydrogenase activity; oxidoreductase activity; oxidoreductase activity, acting on NADH or NADPH; quinone binding
Process: metabolic process; oxidation reduction